Reaction: 4,4-dimethyl-5a-cholesta-8,24-dien-3b-ol:NADP+ D14-oxidoreductase
KEGG reaction R05639

Equation:
14-Demethyllanosterol + NADP+ <=> 4,4-Dimethyl-5alpha-cholesta-8,14,24-trien-3beta-ol + NADPH + H+

Compounds:
  NADPH (C00005, C21H30N7O17P3)
  NADP+ (C00006, C21H29N7O17P3)
  H+ (C00080, H)
  14-Demethyllanosterol (C05108, C29H48O)
  4,4-Dimethyl-5alpha-cholesta-8,14,24-trien-3beta-ol (C11455, C29H46O)

Substrate-product pairs:
  NADPH / NADP+ (RC00001)
  14-Demethyllanosterol / 4,4-Dimethyl-5alpha-cholesta-8,14,24-trien-3beta-ol (RC01441)

Pathways:
  Steroid biosynthesis (map00100)
  Metabolic pathways (map01100)
  Biosynthesis of secondary metabolites (map01110)

Modules:
  Cholesterol biosynthesis, FPP => cholesterol (M00101)
  Ergocalciferol biosynthesis, FPP => ergosterol/ergocalciferol (M00102)

Enzymes:
  Delta14-sterol reductase (EC 1.3.1.70)

Orthologs:
  Delta14-sterol reductase (TM7SF2, ERG24, K00222): human TM7SF2; budding yeast ERG24; Arabidopsis FK
  Delta14-sterol reductase (lamin-B receptor) (LBR, K19532): human LBR

Cross-references:
  RHEA: 18564
